Curated chemical-gene interactions, Comparative Toxicogenomics Database
Organism: Homo

The compound results in increased expression of mRNA:
- IL11 (PMID 37149095)

Compound: Benzalkonium Compounds (MeSH D001548)
